L-tryptophan biosynthesis in Staphylococcus aureus (strain USA300 / TCH1516)

Class: Amino-acid biosynthesis

Sub-pathway: L-tryptophan from chorismate
Step 4 of 5: Indole-3-glycerol phosphate synthase, gene trpC (USA300HOU_1305), UniProt A8Z242, EC 4.1.1.48
  1-(2-carboxyphenylamino)-1-deoxy-D-ribulose 5-phosphate + H(+) = (1S,2R)-1-C-(indol-3-yl)glycerol 3-phosphate + CO2 + H2O [RHEA:23476]
  Evidence for the pathway: by sequence model
Step 5 of 5: Tryptophan synthase alpha chain, gene trpA (USA300HOU_1308), UniProt A8Z245, EC 4.2.1.20
  (1S,2R)-1-C-(indol-3-yl)glycerol 3-phosphate + L-serine = D-glyceraldehyde 3-phosphate + L-tryptophan + H2O [RHEA:10532]
  Evidence for the pathway: by sequence model
Step 5 of 5: Tryptophan synthase beta chain, gene trpB (USA300HOU_1307), UniProt A8Z244, EC 4.2.1.20
  (1S,2R)-1-C-(indol-3-yl)glycerol 3-phosphate + L-serine = D-glyceraldehyde 3-phosphate + L-tryptophan + H2O [RHEA:10532]
  Cofactors: pyridoxal 5'-phosphate
  Evidence for the pathway: by sequence model
